Histidine metabolism in Zymomonas mobilis
Subsystem of Zymomonas mobilis ZM4 (BioModels BIOMD0000001088), a genome-scale metabolic model of Zymomonas mobilis. It holds 10 reactions and 12 genes.
The model assigns no subsystems; reactions are grouped by the KEGG pathway of their KEGG reaction, so a group may be only a fragment of its pathway.

- ATP; Adenosine 5'-triphosphate + 5-Phospho-alpha-D-ribose 1-diphosphate; 5-Phosphoribosyl diphosphate; 5-Phosphoribosyl 1-pyrophosphate; PRPP <-> Diphosphate; Diphosphoric acid; Pyrophosphate; Pyrophosphoric acid; PPi + 1-(5-Phospho-D-ribosyl)-ATP; Phosphoribosyl-ATP; N1-(5-Phospho-D-ribosyl)-ATP; 1-(5-Phosphoribosyl)-ATP; 1-(5-Phospho-beta-D-ribosyl)-ATP in the cytoplasm. ATP phosphoribosyltransferase AND regulatory subunit (EC 2.4.2.17), encoded by Q9RH04 and Q5NLV0. KEGG R01071; MetaNetX MNXR96132.
- H2O;Water + 1-(5-Phospho-D-ribosyl)-ATP; Phosphoribosyl-ATP; N1-(5-Phospho-D-ribosyl)-ATP; 1-(5-Phosphoribosyl)-ATP; 1-(5-Phospho-beta-D-ribosyl)-ATP -> Diphosphate; Diphosphoric acid; Pyrophosphate; Pyrophosphoric acid; PPi + H+;Hydron + Phosphoribosyl-AMP; N1-(5-Phospho-D-ribosyl)-AMP; 1-(5-Phosphoribosyl)-AMP; 1-(5-Phospho-beta-D-ribosyl)-AMP in the cytoplasm. phosphoribosyl-ATP pyrophosphohydrolase (EC 3.6.1.31), encoded by Q5NMD7. KEGG R04035; MetaNetX MNXR103155.
- H2O;Water + Phosphoribosyl-AMP; N1-(5-Phospho-D-ribosyl)-AMP; 1-(5-Phosphoribosyl)-AMP; 1-(5-Phospho-beta-D-ribosyl)-AMP -> 5-(5-Phospho-D-ribosylaminoformimino)-1-(5-phosphoribosyl)-imidazole-4-carboxamide; N-(5'-Phospho-D-ribosylformimino)-5-amino-1-(5''-phospho-D-ribosyl)-4-imidazolecarboxamide; N-(5'-Phosphoribosylformimino)-5-amino-1-(5''-phosphoribosyl)-4-imidazolecarboxamide; Phosphoribosyl-formimino-AICAR-phosphate; 1-(5-Phosphoribosyl)-5-[(5-phosphoribosylamino)methylideneamino]imidazole-4-carboxamide; 1-(5-Phospho-beta-D-ribosyl)-5-[(5-phospho-beta-D-ribosylamino)methylideneamino]imidazole-4-carboxamide in the cytoplasm. phosphoribosyl-AMP cyclohydrolase (EC 3.5.4.19), encoded by Q9X3W1. KEGG R04037; MetaNetX MNXR103154.
- 5-(5-Phospho-D-ribosylaminoformimino)-1-(5-phosphoribosyl)-imidazole-4-carboxamide; N-(5'-Phospho-D-ribosylformimino)-5-amino-1-(5''-phospho-D-ribosyl)-4-imidazolecarboxamide; N-(5'-Phosphoribosylformimino)-5-amino-1-(5''-phosphoribosyl)-4-imidazolecarboxamide; Phosphoribosyl-formimino-AICAR-phosphate; 1-(5-Phosphoribosyl)-5-[(5-phosphoribosylamino)methylideneamino]imidazole-4-carboxamide; 1-(5-Phospho-beta-D-ribosyl)-5-[(5-phospho-beta-D-ribosylamino)methylideneamino]imidazole-4-carboxamide -> N-(5'-Phospho-D-1'-ribulosylformimino)-5-amino-1-(5''-phospho-D-ribosyl)-4-imidazolecarboxamide; 5-[(5-Phospho-1-deoxyribulos-1-ylamino)methylideneamino]-1-(5-phosphoribosyl)imidazole-4-carboxamide; Phosphoribulosyl-formimino-AICAR-phosphate; 5-[(5-Phospho-1-deoxy-D-ribulos-1-ylamino)methylideneamino]-1-(5-phospho-beta-D-ribosyl)imidazole-4-carboxamide in the cytoplasm. phosphoribosylformimino-5-aminoimidazole carboxamide ribotide isomerase (EC 5.3.1.16), encoded by Q5NMD5. KEGG R04640; MetaNetX MNXR103169.
- L-Glutamine; L-2-Aminoglutaramic acid + N-(5'-Phospho-D-1'-ribulosylformimino)-5-amino-1-(5''-phospho-D-ribosyl)-4-imidazolecarboxamide; 5-[(5-Phospho-1-deoxyribulos-1-ylamino)methylideneamino]-1-(5-phosphoribosyl)imidazole-4-carboxamide; Phosphoribulosyl-formimino-AICAR-phosphate; 5-[(5-Phospho-1-deoxy-D-ribulos-1-ylamino)methylideneamino]-1-(5-phospho-beta-D-ribosyl)imidazole-4-carboxamide -> L-Glutamate; L-Glutamic acid; L-Glutaminic acid; Glutamate + H+;Hydron + D-erythro-1-(Imidazol-4-yl)glycerol 3-phosphate; D-erythro-Imidazole-glycerol 3-phosphate; D-erythro-Imidazole-glycerol phosphate + 1-(5'-Phosphoribosyl)-5-amino-4-imidazolecarboxamide; 5'-Phosphoribosyl-5-amino-4-imidazolecarboxamide; 5'-Phospho-ribosyl-5-amino-4-imidazole carboxamide; AICAR; 5-Aminoimidazole-4-carboxamide ribotide; 5-Phosphoribosyl-4-carbamoyl-5-aminoimidazole; 5-Amino-1-(5-phospho-D-ribosyl)imidazole-4-carboxamide in the cytoplasm. cyclase HisF (EC 4.1.3.-), encoded by Q5NMD6. KEGG R04558; MetaNetX MNXR100811.
- L-Glutamate; L-Glutamic acid; L-Glutaminic acid; Glutamate + 3-(Imidazol-4-yl)-2-oxopropyl phosphate; Imidazole-acetol phosphate -> 2-Oxoglutarate; Oxoglutaric acid; 2-Ketoglutaric acid; alpha-Ketoglutaric acid + L-Histidinol phosphate in the cytoplasm. histidinol-phosphate aminotransferase (EC 2.6.1.9), encoded by Q5NRM8 or P34037 or Q5NQ21 or Q5NQ19. KEGG R03243; MetaNetX MNXR95852.
- H2O;Water + L-Histidinol phosphate -> Orthophosphate; Phosphate; Phosphoric acid; Orthophosphoric acid + L-Histidinol in the cytoplasm. histidinol-phosphatase (EC 3.1.3.15), no gene assigned. KEGG R03013; MetaNetX MNXR100642.
- NAD+; NAD; Nicotinamide adenine dinucleotide; DPN; Diphosphopyridine nucleotide; Nadide; beta-NAD+ + L-Histidinol -> NADH; DPNH; Reduced nicotinamide adenine dinucleotide + 2 H+;Hydron + L-Histidinal in the cytoplasm. histidinol dehydrogenase (EC 1.1.1.23), encoded by Q9RH05. KEGG R03012; MetaNetX MNXR107887.
- H2O;Water + NAD+; NAD; Nicotinamide adenine dinucleotide; DPN; Diphosphopyridine nucleotide; Nadide; beta-NAD+ + L-Histidinal -> NADH; DPNH; Reduced nicotinamide adenine dinucleotide + H+;Hydron + L-Histidine; (S)-alpha-Amino-1H-imidazole-4-propionic acid in the cytoplasm. histidinol dehydrogenase (EC 1.1.1.23), encoded by Q9RH05. KEGG R01163; MetaNetX MNXR106847.
- D-erythro-1-(Imidazol-4-yl)glycerol 3-phosphate; D-erythro-Imidazole-glycerol 3-phosphate; D-erythro-Imidazole-glycerol phosphate -> H2O;Water + 3-(Imidazol-4-yl)-2-oxopropyl phosphate; Imidazole-acetol phosphate in the cytoplasm. imidazole glycerol-phosphate dehydratase (EC 4.2.1.19), encoded by Q5NMD3. KEGG R03457; MetaNetX MNXR100813.

Genes: Q9RH04, Q5NLV0, Q5NMD7, Q9X3W1, Q5NMD5, Q5NMD6, Q5NMD3, Q5NRM8, P34037, Q5NQ21, Q5NQ19, Q9RH05